MIR5001 (Homo sapiens): relations recorded in Comparative Toxicogenomics Database

MIR5001 is affected by progesterone [PMID 30328349]; sodium arsenite [PMID 34032870].